oprd1a (ZFIN:ZDB-GENE-990415-199)
Organism: Danio rerio
Type: Gene Ontology causal activity model

Annotated activities:
- oprd1a has G protein-coupled enkephalin receptor activity [PMID 28284867]
Other statements:
- oprd1a (located in plasma membrane) [PMID 28284867]